EC 1.14.99.59: tryptamine 4-monooxygenase (BRENDA)
Synonyms: PsiH
MetaCyc pathways: psilocybin biosynthesis

Protein in Psilocybe cubensis: psiH (P0DPA7) [Fricke 2017]
Natural substrates and products in Psilocybe cubensis: N,N-dimethyltryptamine + reduced acceptor + O2 -> psilocin + acceptor + H2O [Fricke 2017]; tryptamine + reduced acceptor + O2 -> 4-hydroxytryptamine + acceptor + H2O [Fricke 2017]
Function in Psilocybe cubensis: metabolism (the enzyme is involved in psilocybin synthesis) [Fricke 2017]
Cloning in Psilocybe cubensis: expressed in Aspergillus niger strain tJF02.05 [Fricke 2017]
Purification in Psilocybe cubensis: metal affinity column chromatography [Fricke 2017]
Names used in Psilocybe cubensis: PsiH [Fricke 2017]

References:
[Fricke 2017] Fricke, J.; Blei, F.; Hoffmeister, D. Enzymatic synthesis of psilocybin (2017), Angew. Chem. Int. Ed. Engl., 56, 12352-12355 .